J2326 compound
organism not stated, Comparative Toxicogenomics Database, MeSH C000603033

Interactions in context:
- J2326 compound inhibits the reaction [APP protein modified form binds to APP protein modified form] (PMID 25596491)
- J2326 compound inhibits the reaction [Zinc promotes the reaction [APP protein modified form binds to APP protein modified form]] (PMID 25596491)
